OptFlux repository model iYali4: Transport, ER membrane to Golgi membrane
Organism: Yarrowia lipolytica CLIB122
5 reactions.

1. diglyceride transport, ER membrane-Golgi membrane
   diglyceride [endoplasmic reticulum membrane] <-> diglyceride [Golgi membrane] Closed in the default model.

2. phosphatidate transport, ER membrane-Golgi membrane
   phosphatidate [endoplasmic reticulum membrane] <-> phosphatidate [Golgi membrane]

3. 1-phosphatidyl-1D-myo-inositol transport, ER membrane-Golgi membrane
   1-phosphatidyl-1D-myo-inositol [endoplasmic reticulum membrane] <-> 1-phosphatidyl-1D-myo-inositol [Golgi membrane]

4. phosphatidyl-L-serine transport, ER membrane-Golgi membrane
   phosphatidyl-L-serine_C8H11NO10PR2 [endoplasmic reticulum membrane] <-> phosphatidyl-L-serine_C8H11NO10PR2 [Golgi membrane]

5. phosphatidylethanolamine transport, Golgi membrane-ER membrane
   phosphatidylethanolamine_C7H12NO8PR2 [Golgi membrane] <-> phosphatidylethanolamine_C7H12NO8PR2 [endoplasmic reticulum membrane]